erythro-tetrahydrobiopterin biosynthesis I in an organism that the file does not name
Subsystem of OptFlux repository model iCyp752, a genome-scale metabolic model of an organism that the file does not name. It holds 1 reaction and 1 gene.
The model file names no subsystems; reactions are grouped by the subsystem or pathway that their identifiers have in BiGG, VMH, KEGG or MetaCyc, so a group may be only a fragment of its pathway.

- 2 H+ + 2 NADPH + 6-Pyruvoyltetrahydropterin -> 2 NADP + Tetrahydrobiopterin in the cytosol. rxn11742 (EC 1.1.1.153), encoded by PCC8801_0911.